EC 2.7.1.32: choline kinase (BRENDA) (part 2 of 7)
Reaction: ATP + choline = ADP + phosphocholine
Inhibitors (-) in Homo sapiens: 4-(4-chloro-N-methylanilino)-1-(4-[4-[(4-pyrrolidinopyridinium-1-yl)methyl]phenethyl]benzyl)pyridinium dibromide [Rubio-Ruiz 2014]; 4-(4-chloro-N-methylanilino)-1-(4-[4-[(4-pyrrolidinopyridinium-1-yl)methyl]phenyl]benzyl)pyridinium dibromide [Rubio-Ruiz 2014]; 4-(4-chloro-N-methylanilino)-1-[4-(4-[4-[(4-dimethylaminopyridinium-1-yl)methyl]phenyl]butyl)benzyl]pyridinium dibromide [Rubio-Ruiz 2014]; 4-(4-chloro-N-methylanilino)-1-[4-(4-[4-[(4-pyrrolidinopyridinium-1-yl)methyl]phenyl]butyl)benzyl]pyridinium dibromide [Rubio-Ruiz 2014]; 4-(4-chloro-N-methylanilino)-1-[4-[(4-dimethylaminopyridinium-1-yl)methyl]benzyl]pyridinium dibromide [Rubio-Ruiz 2014]; 4-(4-chloro-N-methylanilino)-1-[4-[(4-pyrrolidinopyridinium-1-yl)methyl]benzyl]pyridinium dibromide [Rubio-Ruiz 2014]; 4-(dimethylamino)-1-(4-[4-[(4-pyrrolidinopyridinium-1-yl)-methyl]phenethyl]benzyl)pyridinium dibromide [Rubio-Ruiz 2014]; 4-(dimethylamino)-1-(4-[4-[(4-pyrrolidinopyridinium-1-yl)-methyl]phenyl]benzyl)pyridinium dibromide [Rubio-Ruiz 2014]; 4-(dimethylamino)-1-[4-(4-[4-[(4-pyrrolidinopyridinium-1-yl)-methyl]phenyl]butyl)benzyl]pyridinium dibromide [Rubio-Ruiz 2014]; 4-(dimethylamino)-1-[4-[(4-pyrrolidinopyridinium-1-yl)methyl]-benzyl]pyridinium dibromide [Rubio-Ruiz 2014]; (4-methyl-1,4-diazepan-1-yl)(4'-((4-methyl-1,4-diazepan-1-yl)-methyl)-[1,1'-biphenyl]-4-yl)methanone [Zech 2016a, Zech 2016b]; 1-((4'-methoxy-[1,1'-biphenyl]-4-yl)methyl)-4-methyl-1,4-diazepane [Zech 2016a, Zech 2016b]; 1-([1,1'-biphenyl]-4-ylmethyl)-4-methyl-1,4-diazepane [Zech 2016a]; 1-methyl-4-((4'-(4-methylpiperazin-1-yl)-[1,1'-biphenyl]-4-yl)-methyl)-1,4-diazepane [Zech 2016a, Zech 2016b]; 1-methyl-4-((4'-(trifluoromethyl)-[1,1'-biphenyl]-4-yl)methyl)-1,4-diazepane [Zech 2016a, Zech 2016b]; 1-methyl-4-(naphthalen-2-ylmethyl)-1,4-diazepane [Zech 2016a, Zech 2016b]; 2'-fluoro-4,4'-bis((4-methyl-1,4-diazepan-1-yl)methyl)-[1,1'-biphenyl]-2-carbonitrile [Zech 2016a, Zech 2016b]; 4,4'-((2,3-difluoro-[1,1'-biphenyl]-4,4'-diyl)bis(methylene))bis-(1-methyl-1,4-diazepane) [Zech 2016a, Zech 2016b]; 4,4'-((2-fluoro-[1,1'-biphenyl]-4,4'-diyl)bis(methylene))bis(1-methyl-1,4-diazepane) [Zech 2016a, Zech 2016b]; 4,4'-((3,5-difluoro-[1,1'-biphenyl]-4,4'-diyl)bis(methylene))bis-(1-methyl-1,4-diazepane) [Zech 2016a, Zech 2016b]; 4,4'-((3-chloro-[1,1'-biphenyl]-4,4'-diyl)bis(methylene))bis(1-methyl-1,4-diazepane) [Zech 2016a, Zech 2016b]; 4,4'-bis((4-methyl-1,4-diazepan-1-yl)methyl)-1,1'-biphenyl [Zech 2016a, Zech 2016b]
Inhibitors (-) in Homo sapiens: 4,4'-bis((4-methyl-1,4-diazepan-1-yl)methyl)-[1,1'-biphenyl]-2-carbonitrile [Zech 2016a, Zech 2016b]; 7-((4-methyl-1,4-diazepan-1-yl)methyl)quinolone [Zech 2016a, Zech 2016b]; methyl 4'-((4-methyl-1,4-diazepan-1-yl)methyl)-[1,1'-biphenyl]-4-carboxylate [Zech 2016a, Zech 2016b]; RSM-932A [Zech 2016a]; V-11-0711 [Zech 2016a]; VX-11-023907 [Zech 2016a]; 1,1'-(((ethane-1,2-diylbis(oxy))bis(4,1-phenylene))bis(methylene))bis(3-hydroxyquinuclidinium) bromide [Schiaffino-Ortega 2016]; 1,1'-(((ethane-1,2-diylbis(oxy))bis(4,1-phenylene))bis(methylene))bis(4-((4-chlorophenyl)(methyl)amino)pyridinium) bromide [Schiaffino-Ortega 2016]; 1,1'-(((ethane-1,2-diylbis(oxy))bis(4,1-phenylene))bis(methylene))bis(4-((4-chlorophenyl)(methyl)amino)quinolinium) bromide [Schiaffino-Ortega 2016]; 1,1'-(((ethane-1,2-diylbis(oxy))bis(4,1-phenylene))bis(methylene))bis(4-(azepan-1-yl)-7-chloroquinolinium) bromide [Schiaffino-Ortega 2016]; 1,1'-(((ethane-1,2-diylbis(oxy))bis(4,1-phenylene))bis(methylene))bis(4-(azepan-1-yl)quinolinium) bromide [Schiaffino-Ortega 2016]; 1,1'-(((ethane-1,2-diylbis(oxy))bis(4,1-phenylene))bis(methylene))bis(4-(dimethylamino)pyridinium) bromide [Schiaffino-Ortega 2016]; 1,1'-(((ethane-1,2-diylbis(oxy))bis(4,1-phenylene))bis(methylene))bis(4-(methyl(phenyl)amino)quinolinium) bromide [Schiaffino-Ortega 2016]; 1,1'-(((ethane-1,2-diylbis(oxy))bis(4,1-phenylene))bis(methylene))bis(4-(pyrrolidin-1-yl)pyridinium) bromide [Schiaffino-Ortega 2016]; 1,1'-(((ethane-1,2-diylbis(oxy))bis(4,1-phenylene))bis(methylene))bis(7-chloro-4-((4-chlorophenyl)(methyl)amino)quinolinium) bromide [Schiaffino-Ortega 2016]; 1,1'-(((ethane-1,2-diylbis(oxy))bis(4,1-phenylene))bis(methylene))bis(7-chloro-4-(methyl(phenyl)amino)quinolinium) bromide [Schiaffino-Ortega 2016]; 1,1'-(((ethane-1,2-diylbis(oxy))bis(4,1-phenylene))bis(methylene))bis(7-chloro-4-(pyrrolidin-1-yl)quinolinium) bromide [Schiaffino-Ortega 2016]; 1,1'-(((ethane-1,2-diylbis(oxy))bis(4,1-phenylene))bis(methylene))bis(quinuclidinium) bromide [Schiaffino-Ortega 2016]; 1-[(4-[4-[4-([4-[(4-chlorophenyl)(methyl)amino]pyridin-1-ium-1-yl]methyl)phenyl]butyl]phenyl)methyl]-4-(dimethylamino)pyridin-1-ium dibromide [Schiaffino-Ortega 2016]; 1-[4'-[(6-amino-9H-purin-9-yl)methyl][1,1'-biphenyl]-4-yl]-4-(dimethylamino)pyridin-1-ium bromide [Schiaffino-Ortega 2016]; 1-[[4-(4-[4-[(6-amino-9H-purin-9-yl)methyl]phenyl]butyl)phenyl]methyl]-4-(dimethylamino)pyridin-1-ium bromide [Schiaffino-Ortega 2016, Rubio-Ruiz 2017]
Inhibitors (-) in Homo sapiens: 4-[(4-chlorophenyl)(methyl)amino]-1-[(4'-[[4-(dimethylamino)phenyl]methyl][1,1'-biphenyl]-4-yl)methyl]pyridin-1-ium bromide [Schiaffino-Ortega 2016]; HC-3 [Schiaffino-Ortega 2016]; MN58b [Schiaffino-Ortega 2016]; RSM932A (also called TCD-717) [Schiaffino-Ortega 2016]; (1-azabicyclo[2.2.2]octan-3-yl)bis(5-chlorothiophen-2-yl)methanol [Kall 2018]; (1S)-1-[(3R)-1-azabicyclo[2.2.2]octan-3-yl]-3-[2-[(oxan-4-yl)oxy]phenyl]-1-phenylpropan-1-ol [Kall 2018]; 1,1'-[butane-1,4-diylbis[(4,1-phenylene)methylene]]bis[4-(dimethylamino)pyridin-1-ium] [Kall 2018]; 1-[(4-[4-[4-([4-[(4-chlorophenyl)(methyl)amino]pyridin-1-ium-1-yl]methyl)phenyl]butyl]phenyl)methyl]-4-(dimethylamino)pyridin-1-ium [Kall 2018]; 1-[[4-[4-[[4-(4-chloro-N-methylanilino)quinolin-1-ium-1-yl]methyl]phenyl]phenyl]methyl]-N-(4-chlorophenyl)-N-methylquinolin-1-ium-4-amine (i.e. TCD-717 or RSM-932A, strong inhibition of ChoKalpha, TCD-717 does not bind directly in the choline pocket but rather in a proximal location near the surface of the enzyme. Most notably, residues Tyr148, Ala176, Met177, Glu180, Phe200, Pro201, Trp248, Thr252, Tyr256, Glu332, Tyr333, Phe341, and Leu419 serve to orient and hold TCD-717 in place. Interaction of TCD-717 with ChoKalpha is driven by hydrophobic interactions across the N- and C-terminal domains. Binding of TCD-717 induces conformational changes compared to the unbound ChoKalpha structure. TCD-717 has completed phase I clinical trials) [Kall 2018]; 6-amino-3-[(4'-[[4-(dimethylamino)pyridin-1-ium-1-yl]methyl][1,1'-biphenyl]-4-yl)methyl]-9H-purin-3-ium [Kall 2018, Rubio-Ruiz 2017]; hemicholinium-3 (HC-3) [Kall 2018]; (1-azabicyclo[2.2.2]octan-3-yl)bis(5-chlorothiophen-2-yl)methanol (precursor of (1S)-1-[(3R)-1-azabicyclo[2.2.2]octan-3-yl]-3-[2-[(oxan-4-yl)oxy]phenyl]-1-phenylpropan-1-ol, inhibits competitively against ATP, but not against choline) [Zech 2016b]; (1S)-1-[(3R)-1-azabicyclo[2.2.2]octan-3-yl]-3-[2-[(oxan-4-yl)oxy]phenyl]-1-phenylpropan-1-ol (a structure-directed, selective ChoKalpha inhibitor. Treatment of HeLa cells and other cancer cells with the compound leads to a substantial reduction in the pCho level, and causes a reversible growth arrest but not cell death) [Zech 2016b]; (azepan-1-yl)(piperazin-1-yl)methanone [Zech 2016b]; 1,1'-[butane-1,4-diylbis[(4,1-phenylene)methylene]]bis[4-(dimethylamino)pyridin-1-ium] (a less toxic derivative of hemicholinium-3, it inhibits endogenous ChoKbeta activity and suppress breast cancer, colon cancer, and epidermoid carcinoma xenograft growth in vivo) [Zech 2016b]
Inhibitors (-) in Homo sapiens: 1,1'-[[1,1'-biphenyl]-4,4'-diylbis(methylene)]bis[4-[(4-chlorophenyl)(methyl)amino]quinolin-1-ium] (RSM-932A or TDC-717, a potential cancer therapeutic agent targeting choline metabolism, strong inhibition) [Zech 2016b]; 1-[4-[(4-methyl-1,4-diazepan-1-yl)methyl]phenyl]methanamine (analysis of the enzyme bound structure, PDB ID 5EQE) [Zech 2016b]; 6-(trifluoromethyl)pyrimidin-4-amine [Zech 2016b]; 6-[(1-methyl-1,4-diazepan-6-yl)methyl]quinoline [Zech 2016b]; hemicholinium-3 (HC-3, a substrate site inhibitor that bears structural homology to choline, which contributes to its toxicity) [Zech 2016b]; small molecule inhibitors of choline kinase identified by fragment-based drug discovery (NMR fragment screening and competition experiments), quantification of protein-ligand affinities, overview [Zech 2016b]; N-(3,5-dimethylphenyl)-2-[[5-(4-ethylphenyl)-1H-1,2,4-triazol-3-yl]sulfanyl]acetamide (CK37, identified through computational virtual screening, inhibits ChoKalpha activity both in enzymatic and in cellular assays, is able to suppress pCho production and tumor growth in vivo) [Zech 2016b]; [4-(4-methyl-1,4-diazepan-1-yl)phenyl]methanol [Zech 2016b]; 1-([4'-[(6-amino-9H-purin-9-yl)methyl][1,1'-biphenyl]-4-yl]methyl)-4-(dimethylamino)pyridin-1-ium bromide [Rubio-Ruiz 2017]; 1-([4'-[(6-amino-9H-purin-9-yl)methyl][1,1'-biphenyl]-4-yl]methyl)-4-(pyrrolidin-1-yl)pyridin-1-ium bromide [Rubio-Ruiz 2017]; 1-([4-[(6-amino-9H-purin-9-yl)methyl]phenyl]methyl)-4-(dimethylamino)pyridin-1-ium bromide [Rubio-Ruiz 2017]; 1-([4-[(6-amino-9H-purin-9-yl)methyl]phenyl]methyl)-4-(pyrrolidin-1-yl)pyridin-1-ium bromide [Rubio-Ruiz 2017]; 1-([4-[2-(4-[[6-(benzylsulfanyl)-9H-purin-9-yl]methyl]phenyl)ethyl]phenyl]methyl)-4-(dimethylamino)pyridin-1-ium bromide [Rubio-Ruiz 2017]; 1-([4-[2-(4-[[6-(benzylsulfanyl)-9H-purin-9-yl]methyl]phenyl)ethyl]phenyl]methyl)-4-(pyrrolidin-1-yl)pyridin-1-ium bromide [Rubio-Ruiz 2017]; 1-([4-[4-(4-[[6-(benzylsulfanyl)-9H-purin-9-yl]methyl]phenyl)butyl]phenyl]methyl)-4-(dimethylamino)pyridin-1-ium bromide [Rubio-Ruiz 2017]; 1-([4-[4-(4-[[6-(benzylsulfanyl)-9H-purin-9-yl]methyl]phenyl)butyl]phenyl]methyl)-4-(pyrrolidin-1-yl)pyridin-1-ium bromide [Rubio-Ruiz 2017]; 1-[(4'-[[6-(benzylsulfanyl)-9H-purin-9-yl]methyl][1,1'-biphenyl]-4-yl)methyl]-4-(dimethylamino)pyridin-1-ium bromide [Rubio-Ruiz 2017]; 1-[(4'-[[6-(benzylsulfanyl)-9H-purin-9-yl]methyl][1,1'-biphenyl]-4-yl)methyl]-4-(pyrrolidin-1-yl)pyridin-1-ium bromide [Rubio-Ruiz 2017]
Inhibitors (-) in Homo sapiens: 1-[(4-[[6-(benzylsulfanyl)-9H-purin-9-yl]methyl]phenyl)methyl]-4-(dimethylamino)pyridin-1-ium bromide [Rubio-Ruiz 2017]; 1-[(4-[[6-(benzylsulfanyl)-9H-purin-9-yl]methyl]phenyl)methyl]-4-(pyrrolidin-1-yl)pyridin-1-ium bromide [Rubio-Ruiz 2017]; 1-[[4-(2-[4-[(6-amino-9H-purin-9-yl)methyl]phenyl]ethyl)phenyl]methyl]-4-(dimethylamino)pyridin-1-ium bromide [Rubio-Ruiz 2017]; 1-[[4-(2-[4-[(6-amino-9H-purin-9-yl)methyl]phenyl]ethyl)phenyl]methyl]-4-(pyrrolidin-1-yl)pyridin-1-ium bromide [Rubio-Ruiz 2017]; 1-[[4-(4-[4-[(6-amino-9H-purin-9-yl)methyl]phenyl]butyl)phenyl]methyl]-4-(pyrrolidin-1-yl)pyridin-1-ium bromide [Rubio-Ruiz 2017]; 6-amino-3-([4-[4-(4-[[4-(dimethylamino)pyridin-1-ium-1-yl]methyl]phenyl)butyl]phenyl]methyl)-9H-purin-3-ium [Rubio-Ruiz 2017]; 6-amino-3-([4-[4-(4-[[4-(pyrrolidin-1-yl)pyridin-1-ium-1-yl]methyl]phenyl)butyl]phenyl]methyl)-9H-purin-3-ium [Rubio-Ruiz 2017]; 6-amino-3-[(4-[[4-(dimethylamino)pyridin-1-ium-1-yl]methyl]phenyl)methyl]-9H-purin-3-ium [Rubio-Ruiz 2017]; choline kinase inhibition and docking studies of a series of 6-(benzylthio)-9H-purin-9-yl-pyridinium derivatives using native ChoK from the cytosol of Hep-G2 cells and recombinantly expressed ChoKalpha, overview [Rubio-Ruiz 2017]; chemotherapeutic drug design has centered on stopping the catalytic activity of choline kinase and reducing the downstream metabolites it produces [Kall 2019]
Ki in Homo sapiens: 0.00021 mM for hemicholinium-3 (wild type isoform ChoKalpha1, pH and temperature not specified in the publication) [Hong 2010]; 0.00023 mM for hemicholinium-3 (wild type isoform ChoKalpha2, pH and temperature not specified in the publication) [Hong 2010]; 0.00045 mM for hemicholinium-3 (isoform ChoKalpha2 mutant F352A, pH and temperature not specified in the publication) [Hong 2010]; 0.005 mM for hemicholinium-3 (isoform ChoKbeta mutant F352L, pH and temperature not specified in the publication) [Hong 2010]; 0.008 mM for hemicholinium-3 (isoform ChoKbeta mutant F352A, pH and temperature not specified in the publication) [Hong 2010]; 0.016 mM for hemicholinium-3 (isoform ChoKalpha2 mutant F352L, pH and temperature not specified in the publication) [Hong 2010]; 0.116 mM for hemicholinium-3 (wild type isoform ChoKbeta, pH and temperature not specified in the publication) [Hong 2010]
IC50 in Homo sapiens: 0.057 mM for hemicholinium-3 (weak inhibitor, IC50: 0.057 mM) [Janardhan 2006]; 0.0003 mM for 14,21-diaza-1,10-diazoniapentacyclo[20.2.2.210,13.216,19.03,8]triaconta-1(24),3,5,7,10,12,16,18,22,25,27,29-dodecaene dibromide (IC50: 0.0003 mM) [Campos 2006]; 0.0004 mM for 1,1'-(biphenyl-3,3'-diyldimethanediyl)bis[4-[(phenylamino)methyl]quinolinium] dibromide (IC50: 0.0004 mM) [Campos 2006]; 0.00043 mM for 1,1'-(biphenyl-3,3'-diyldimethanediyl)bis[4-[(phenylamino)methyl]pyridinium] dibromide (IC50: 0.00043 mM) [Campos 2006]; 0.0005 mM for 1,1'-(biphenyl-3,3'-diyldimethanediyl)bis(4-azepan-1-ylquinolinium) dibromide (IC50: 0.0005 mM) [Campos 2006]; 0.001 mM for 1,1'-[ethane-1,2-diylbis(benzene-4,1-diylmethanediyl)]bis(7-chloro-4-pyrrolidin-1-ylquinolinium) dibromide (IC50: 0.001 mM) [Campos 2006]; 0.0012 mM for 1,1'-(biphenyl-3,3'-diyldimethanediyl)bis(4-aminoquinolinium) dibromide (IC50: 0.0012 mM) [Campos 2006]; 0.0012 mM for 1,1'-(biphenyl-3,3'-diyldimethanediyl)bis(7-chloro-4-pyrrolidin-1-ylquinolinium) dibromide (IC50: 0.0012 mM) [Campos 2006]; 0.0013 mM for 1,1'-(biphenyl-3,3'-diyldimethanediyl)bis[4-(phenylamino)quinolinium] dibromide (IC50: 0.0013 mM) [Campos 2006]; 0.0014 mM for 1,1'-[ethane-1,2-diylbis(benzene-4,1-diylmethanediyl)]bis[4-[(phenylamino)methyl]quinolinium] dibromide (IC50: 0.0014 mM) [Campos 2006]; 0.0014 mM for 4-chloro-N-methylanilino (IC50: 0.0014 mM) [Campos 2006]; 0.0015 mM for 1,1'-(biphenyl-3,3'-diyldimethanediyl)bis(4-[[(4-chlorophenyl)amino]methyl]pyridinium) dibromide (IC50: 0.0015 mM) [Campos 2006]; 0.0018 mM for 1,1'-(biphenyl-4,4'-diyldimethanediyl)bis(4-[[(4-chlorophenyl)amino]methyl]pyridinium) dibromide (IC50: 0.0018 mM) [Campos 2006]; 0.0019 mM for 1,1'-(biphenyl-3,3'-diyldimethanediyl)bis(4-piperidin-1-ylpyridinium) dibromide (IC50: 0.0019 mM) [Campos 2006]; 0.002 mM for 1,1'-(biphenyl-4,4'-diyldimethanediyl)bis(4-[[(4-chlorophenyl)amino]methyl]quinolinium) dibromide (IC50: 0.002 mM) [Campos 2006]; 0.0021 mM for 12,21-diaza-1,8-diazoniapentacyclo[20.2.2.23,6.28,11.014,19]triaconta-1(24),3,5,8,10,14,16,18,22,25,27,29-dodecaene dibromide (IC50: 0.0021 mM) [Campos 2006, Conejo-Garcia 2005]; 0.0021 mM for 1,1'-(biphenyl-3,3'-diyldimethanediyl)bis(4-[[(4-chlorophenyl)amino]methyl]quinolinium) dibromide (IC50: 0.0021 mM) [Campos 2006]; 0.0022 mM for 1,1'-(biphenyl-4,4'-diyldimethanediyl)bis(4-azepan-1-ylquinolinium) dibromide (IC50: 0.0022 mM) [Campos 2006]; 0.0023 mM for 1,1'-[ethane-1,2-diylbis(benzene-4,1-diylmethanediyl)]bis[4-(phenylamino)quinolinium] dibromide (IC50: 0.0023 mM) [Campos 2006]
IC50 in Homo sapiens: 0.0026 mM for 1,1'-(biphenyl-3,3'-diyldimethanediyl)bis(4-[[(3,5-dichlorophenyl)amino]methyl]pyridinium) dibromide (IC50: 0.0026 mM) [Campos 2006]; 0.0029 mM for 1,1'-(benzene-1,4-diyldimethanediyl)bis(4-[[(4-chlorophenyl)amino]methyl]pyridinium) dibromide (IC50: 0.0029 mM) [Campos 2006]; 0.003 mM for 1,1'-(biphenyl-4,4'-diyldimethanediyl)bis[4-[(phenylamino)methyl]quinolinium] dibromide (IC50: 0.003 mM) [Campos 2006]; 0.0031 mM for 1,1'-(biphenyl-3,3'-diyldimethanediyl)bis[7-chloro-4-[(phenylamino)methyl]quinolinium] dibromide (IC50: 0.0031 mM) [Campos 2006]; 0.0034 mM for 1,1'-(biphenyl-4,4'-diyldimethanediyl)bis(4-[[(3,5-dichlorophenyl)amino]methyl]pyridinium) dibromide (IC50: 0.0034 mM) [Campos 2006]; 0.0035 mM for 1,1'-[ethane-1,2-diylbis(benzene-4,1-diylmethanediyl)]bis[7-chloro-4-[(phenylamino)methyl]quinolinium] dibromide (IC50: 0.0035 mM) [Campos 2006]; 0.0043 mM for 1,1'-(biphenyl-4,4'-diyldimethanediyl)bis[4-[(phenylamino)methyl]pyridinium] dibromide (IC50: 0.0043 mM) [Campos 2006]; 0.0044 mM for 1,1'-(biphenyl-3,3'-diyldimethanediyl)bis[4-(dimethylamino)quinolinium] dibromide (IC50: 0.0044 mM) [Campos 2006]; 0.0048 mM for 1,1'-[ethane-1,2-diylbis(benzene-4,1-diylmethanediyl)]bis(4-[[(4-chlorophenyl)amino]methyl]quinolinium) dibromide (IC50: 0.0048 mM) [Campos 2006]; 0.0057 mM for 1,1'-(biphenyl-3,3'-diyldimethanediyl)bis(7-chloro-4-[[(4-chlorophenyl)amino]methyl]quinolinium) dibromide (IC50: 0.0057 mM) [Campos 2006]; 0.0057 mM for 1,1'-[ethane-1,2-diylbis(benzene-4,1-diylmethanediyl)]bis(7-chloro-4-[[(4-chlorophenyl)amino]methyl]quinolinium) dibromide (IC50: 0.0057 mM) [Campos 2006]; 0.0058 mM for 1,1'-(biphenyl-3,3'-diyldimethanediyl)bis(4-pyrrolidin-1-ylpyridinium) dibromide (IC50: 0.0058 mM) [Campos 2006]; 0.006 mM for 1,1'-[ethane-1,2-diylbis(benzene-4,1-diylmethanediyl)]bis(4-azepan-1-ylquinolinium) dibromide (IC50: 0.006 mM) [Campos 2006]; 0.0072 mM for 1,1'-(benzene-1,3-diyldimethanediyl)bis(4-[[(4-chlorophenyl)amino]methyl]pyridinium) dibromide (IC50: 0.0072 mM) [Campos 2006]; 0.0084 mM for 1,1'-(benzene-1,3-diyldimethanediyl)bis(4-[[(3,5-dichlorophenyl)amino]methyl]pyridinium) dibromide (IC50: 0.0084 mM) [Campos 2006]; 0.0088 mM for 1,1'-(biphenyl-4,4'-diyldimethanediyl)bis(4-piperidin-1-ylpyridinium) dibromide (IC50: 0.0088 mM) [Campos 2006]; 0.009 mM for 1,1'-[ethane-1,2-diylbis(benzene-4,1-diylmethanediyl)]bis[7-chloro-4-(dimethylamino)quinolinium] dibromide (IC50: 0.009 mM) [Campos 2006]; 0.0096 mM for 1,1'-(biphenyl-3,3'-diyldimethanediyl)bis[7-chloro-4-(dimethylamino)quinolinium] dibromide (IC50: 0.0096 mM) [Campos 2006]
IC50 in Homo sapiens: 0.0097 mM for 1,1'-(benzene-1,4-diyldimethanediyl)bis(4-[[(3,5-dichlorophenyl)amino]methyl]pyridinium) dibromide (IC50: 0.0097 mM) [Campos 2006]; 0.0102 mM for 1,1'-[ethane-1,2-diylbis(benzene-4,1-diylmethanediyl)]bis[4-(dimethylamino)quinolinium] dibromide (IC50: 0.0102 mM) [Campos 2006]; 0.0111 mM for 1,1'-(biphenyl-4,4'-diyldimethanediyl)bis(4-pyrrolidin-1-ylpyridinium) dibromide (IC50: 0.0111 mM) [Campos 2006]; 0.0114 mM for 1,1'-(biphenyl-4,4'-diyldimethanediyl)bis[7-chloro-4-[(phenylamino)methyl]quinolinium] dibromide (IC50: 0.0114 mM) [Campos 2006]; 0.0114 mM for 1,1'-(biphenyl-4,4'-diyldimethanediyl)bis(7-chloro-4-[[(4-chlorophenyl)amino]methyl]quinolinium) dibromide (IC50: 0.0114 mM) [Campos 2006]; 0.0119 mM for 1,1'-(biphenyl-3,3'-diyldimethanediyl)bis(4-amino-3-methylquinolinium) dibromide (IC50: 0.0119 mM) [Campos 2006]; 0.0132 mM for 12,19-diaza-1,8-diazoniapentacyclo[18.2.2.23,6.28,11.214,17]triaconta-1(22),3,5,8,10,14,16,20,23,25,27,29-dodecaene dibromide (IC50: 0.0132 mM) [Campos 2006, Conejo-Garcia 2005]; 0.015 mM for 1,1'-(benzene-1,4-diyldimethanediyl)bis[4-[(phenylamino)methyl]pyridinium] dibromide (IC50: 0.015 mM) [Campos 2006]; 0.0178 mM for 1,1'-(biphenyl-4,4'-diyldimethanediyl)bis[4-(phenylamino)quinolinium] dibromide (IC50: 0.0178 mM) [Campos 2006]; 0.0198 mM for 1,1'-(biphenyl-4,4'-diyldimethanediyl)bis(7-chloro-4-pyrrolidin-1-ylquinolinium) dibromide (IC50: 0.0198 mM) [Campos 2006]; 0.0206 mM for 1,1'-(biphenyl-3,3'-diyldimethanediyl)bis(4-amino-7-chloroquinolinium) dibromide (IC50: 0.0206 mM) [Campos 2006]; 0.0206 mM for 1,1'-(biphenyl-4,4'-diyldimethanediyl)bis[7-chloro-4-(dimethylamino)quinolinium] dibromide (IC50: 0.0206 mM) [Campos 2006]; 0.024 mM for 1,1'-(benzene-1,4-diyldimethanediyl)bis(4-pyrrolidin-1-ylpyridinium) dibromide (IC50: 0.024 mM) [Campos 2006]; 0.0248 mM for 5,10,11,16,17,22-hexahydro-6,9:18,21-diethenodibenzo[g,p][1,5,10,14]tetraazacyclooctadecine-6,21-diium dibromide (IC50: 0.0248 mM) [Campos 2006, Conejo-Garcia 2005]; 0.0375 mM for 1,1'-(benzene-1,3-diyldimethanediyl)bis[4-[(phenylamino)methyl]pyridinium] dibromide (IC50: 0.0375 mM) [Campos 2006]; 0.0377 mM for 1,1'-(benzene-1,4-diyldimethanediyl)bis(4-piperidin-1-ylpyridinium) dibromide (IC50: 0.0377 mM) [Campos 2006]; 0.0397 mM for 1,1'-(biphenyl-4,4'-diyldimethanediyl)bis[4-(dimethylamino)quinolinium] dibromide (IC50: 0.0397 mM) [Campos 2006]; 0.0461 mM for 1,1'-(biphenyl-4,4'-diyldimethanediyl)bis(7-amino-4-[[(4-chlorophenyl)amino]methyl]-8-methylquinolinium) dibromide (IC50: 0.0461 mM) [Campos 2006]
IC50 in Homo sapiens: 0.0482 mM for 1,1'-[(1S,2S)-cyclopropane-1,2-diyldiethane-2,1-diyl]bis(4-[[(3,5-dichlorophenyl)amino]methyl]pyridinium) dibromide (IC50: 0.0482 mM) [Campos 2006]; 0.0528 mM for 1,1'-(benzene-1,3-diyldimethanediyl)bis(4-piperidin-1-ylpyridinium) dibromide (IC50: 0.0528 mM) [Campos 2006]; 0.0568 mM for 1,1'-(biphenyl-3,3'-diyldimethanediyl)bis[7-amino-8-methyl-4-[(phenylamino)methyl]quinolinium] dibromide (IC50: 0.0568 mM) [Campos 2006]; 0.0575 mM for 1,1'-[ethane-1,2-diylbis(benzene-4,1-diylmethanediyl)]bis(7-amino-4-[[(4-chlorophenyl)amino]methyl]-8-methylquinolinium) dibromide (IC50: 0.0575 mM) [Campos 2006]; 0.0633 mM for 1,1'-(biphenyl-4,4'-diyldimethanediyl)bis(4-amino-7-chloroquinolinium) dibromide (IC50: 0.0633 mM) [Campos 2006]; 0.08 mM for 1,1'-[ethane-1,2-diylbis(benzene-4,1-diylmethanediyl)]bis(4-aminoquinolinium) dibromide (IC50: 0.08 mM) [Campos 2006]; 0.0811 mM for 1,1'-(biphenyl-4,4'-diyldimethanediyl)bis(4-aminoquinolinium) dibromide (IC50: 0.0811 mM) [Campos 2006]; 0.0842 mM for 1,1'-(benzene-1,3-diyldimethanediyl)bis(4-pyrrolidin-1-ylpyridinium) dibromide (IC50: 0.0842 mM) [Campos 2006]; 0.0961 mM for 1,1'-(biphenyl-4,4'-diyldimethanediyl)bis[7-amino-8-methyl-4-[(phenylamino)methyl]quinolinium] dibromide (IC50: 0.0961 mM) [Campos 2006]; 0.098 mM for 1,1'-[(1S,2S)-cyclopropane-1,2-diyldiethane-2,1-diyl]bis(4-piperidin-1-ylpyridinium) dibromide (IC50: 0.098 mM) [Campos 2006]; 0.1 mM for 1,1'-[(1S,2S)-cyclopropane-1,2-diyldiethane-2,1-diyl]bis(4-[[(3,5-dichlorophenyl)amino]methyl]pyridinium) dibromide (IC50: above 0.1 mM) [Campos 2006]; 0.1 mM for 1,1'-[(1S,2S)-cyclopropane-1,2-diyldiethane-2,1-diyl]bis(4-pyrrolidin-1-ylpyridinium) dibromide (IC50: above 0.1 mM) [Campos 2006]; 0.1 mM for 1,1'-[(1S,2S)-cyclopropane-1,2-diyldiethane-2,1-diyl]bis[4-[(phenylamino)methyl]pyridinium] dibromide (IC50: above 0.1 mM) [Campos 2006]; 0.133 mM for 1,1'-[ethane-1,2-diylbis(benzene-4,1-diylmethanediyl)]bis[7-amino-8-methyl-4-[(phenylamino)methyl]quinolinium] dibromide (IC50: 0.133 mM) [Campos 2006]; 0.147 mM for 1,1'-(biphenyl-3,3'-diyldimethanediyl)bis(7-amino-4-[[(4-chlorophenyl)amino]methyl]-8-methylquinolinium) dibromide (IC50: 0.147 mM) [Campos 2006]; 0.2 mM for 1,1'-(biphenyl-4,4'-diyldimethanediyl)bis(4-amino-3-methylquinolinium) dibromide (IC50: above 0.2 mM) [Campos 2006]; 0.2 mM for 1,1'-[ethane-1,2-diylbis(benzene-4,1-diylmethanediyl)]bis(4-amino-7-chloroquinolinium) dibromide (IC50: above 0.2 mM) [Campos 2006]; 0.0003 mM for 14,21-diaza-1,10-diazoniapentacyclo[20.2.2.210,13.216,19.03,8]triaconta-1(24),3,5,7,10,12,16,18,22,25,27,29-dodecaene dibromide (IC50: 0.0003 mM, most potent inhibitor) [Conejo-Garcia 2005]
IC50 in Homo sapiens: 0.0005-0.072 mM for MN58b (specific inhibitor, IC50: 0.0005-0.072 mM depending on cell type) [Rodriguez-Gonzalez 2005]; 0.0001 mM for MN58b (H510 cell, 144 h) [Ramirez de Molina 2007]; 0.00027 mM for MN58b (H82 cell, 144 h) [Ramirez de Molina 2007]; 0.0004 mM for MN58b (H510 cell, 72 h) [Ramirez de Molina 2007]; 0.0008 mM for MN58b (H82 cell, 72 h) [Ramirez de Molina 2007]; 0.0009 mM for MN58b (H1299 cell, 144 h) [Ramirez de Molina 2007]; 0.0011 mM for MN58b (H460 cell, 144 h) [Ramirez de Molina 2007]; 0.0011 mM for MN58b (H510 cell, 48 h) [Ramirez de Molina 2007]; 0.0019 mM for MN58b (H82 cell, 48 h) [Ramirez de Molina 2007]; 0.0026 mM for MN58b (H460 cell, 72 h) [Ramirez de Molina 2007]; 0.0027 mM for MN58b (H1299 cell, 72 h) [Ramirez de Molina 2007]; 0.0034 mM for MN58b (primary HMEC cell, 144 h) [Ramirez de Molina 2007]; 0.0042 mM for MN58b (primary BEC cell, 144 h) [Ramirez de Molina 2007]; 0.00703 mM for MN58b (H460 cell, 48 h) [Ramirez de Molina 2007]; 0.0103 mM for MN58b (H1299 cell, 48 h) [Ramirez de Molina 2007]; 0.0183 mM for MN58b (primary BEC cell, 72 h) [Ramirez de Molina 2007]; 0.0209 mM for MN58b (primary HMEC cell, 72 h) [Ramirez de Molina 2007]; 0.0405 mM for MN58b (primary BEC cell, 48 h) [Ramirez de Molina 2007]; 0.0447 mM for MN58b (primary HMEC cell, 48 h) [Ramirez de Molina 2007]; 0.0004 mM for 1,1'-biphenyl-3,3'-diylbis[4-[methyl(phenyl)amino]quinolinium] [Srivani 2009]; 0.0005 mM for 1,1'-biphenyl-3,3'-diylbis(4-azepan-1-ylquinolinium) [Srivani 2009]; 0.0006 mM for 1,1'-(ethane-1,2-diyldibenzene-4,1-diyl)bis(4-azepan-1-ylquinolinium) [Srivani 2009]; 0.001 mM for 7-chloro-1-(4-[2-[4-(7-chloro-5-pyrrolidin-1-ylquinolinium-1-yl)phenyl]ethyl]phenyl)-4-pyrrolidin-1-ylquinolinium [Srivani 2009]; 0.0012 mM for 1,1'-biphenyl-3,3'-diylbis(4-aminoquinolinium) [Srivani 2009]; 0.0012 mM for 1,1'-biphenyl-3,3'-diylbis(7-chloro-4-pyrrolidin-1-ylquinolinium) [Srivani 2009]; 0.0013 mM for 1,1'-biphenyl-3,3'-diylbis[4-(phenylamino)quinolinium] [Srivani 2009]; 0.0014 mM for 1,1'-(ethane-1,2-diyldibenzene-4,1-diyl)bis[4-[methyl(phenyl)amino]quinolinium] [Srivani 2009]; 0.002 mM for 1,1'-biphenyl-4,4'-diylbis[4-[(4-chlorophenyl)(methyl)amino]quinolinium] [Srivani 2009]; 0.0021 mM for 1,1'-biphenyl-3,3'-diylbis[4-[(4-chlorophenyl)(methyl)amino]quinolinium] [Srivani 2009]; 0.0022 mM for 1,1'-biphenyl-4,4'-diylbis(4-azepan-1-ylquinolinium) [Srivani 2009]; 0.0023 mM for 1,1'-(ethane-1,2-diyldibenzene-4,1-diyl)bis[4-(phenylamino)quinolinium] [Srivani 2009]
IC50 in Homo sapiens: 0.003 mM for 1,1'-biphenyl-4,4'-diylbis[4-[methyl(phenyl)amino]quinolinium] [Srivani 2009]; 0.0031 mM for 1,1'-biphenyl-3,3'-diylbis[7-chloro-4-[methyl(phenyl)amino]quinolinium] [Srivani 2009]; 0.0035 mM for 1,1'-(ethane-1,2-diyldibenzene-4,1-diyl)bis[7-chloro-4-[methyl(phenyl)amino]quinolinium] [Srivani 2009]; 0.0044 mM for 1,1'-biphenyl-3,3'-diylbis[4-(dimethylamino)quinolinium] [Srivani 2009]; 0.0048 mM for 1,1'-(ethane-1,2-diyldibenzene-4,1-diyl)bis[4-[(4-chlorophenyl)(methyl)amino]quinolinium] [Srivani 2009]; 0.0057 mM for 1,1'-biphenyl-3,3'-diylbis[7-chloro-4-[(4-chlorophenyl)(methyl)amino]quinolinium] [Srivani 2009]; 0.0057 mM for 1,1'-(ethane-1,2-diyldibenzene-4,1-diyl)bis[7-chloro-4-[(4-chlorophenyl)(methyl)amino]quinolinium] [Srivani 2009]; 0.009 mM for 1,1'-(ethane-1,2-diyldibenzene-4,1-diyl)bis[7-chloro-4-(dimethylamino)quinolinium] [Srivani 2009]; 0.0096 mM for 1,1'-biphenyl-3,3'-diylbis[7-chloro-4-(dimethylamino)quinolinium] [Srivani 2009]; 0.0102 mM for 1,1'-(ethane-1,2-diyldibenzene-4,1-diyl)bis[4-(dimethylamino)quinolinium] [Srivani 2009]; 0.01109 mM for 1,1'-biphenyl-3,3'-diylbis(4-amino-3-methylquinolinium) [Srivani 2009]; 0.0114 mM for 1,1'-biphenyl-4,4'-diylbis[7-chloro-4-[methyl(phenyl)amino]quinolinium] [Srivani 2009]; 0.0114 mM for 1,1'-biphenyl-4,4'-diylbis[7-chloro-4-[(4-chlorophenyl)(methyl)amino]quinolinium] [Srivani 2009]; 0.0178 mM for 1,1'-biphenyl-4,4'-diylbis[4-(phenylamino)quinolinium] [Srivani 2009]; 0.0198 mM for 1,1'-biphenyl-4,4'-diylbis(7-chloro-4-pyrrolidin-1-ylquinolinium) [Srivani 2009]; 0.0206 mM for 1,1'-biphenyl-3,3'-diylbis(4-amino-7-chloroquinolinium) [Srivani 2009]; 0.0206 mM for 1,1'-biphenyl-4,4'-diylbis[7-chloro-4-(dimethylamino)quinolinium] [Srivani 2009]; 0.0397 mM for 1,1'-biphenyl-4,4'-diylbis[4-(dimethylamino)quinolinium] [Srivani 2009]; 0.0461 mM for 1,1'-biphenyl-4,4'-diylbis[7-amino-4-[(4-chlorophenyl)(methyl)amino]-8-methylquinolinium] [Srivani 2009]; 0.0568 mM for 1,1'-biphenyl-3,3'-diylbis[7-amino-8-methyl-4-[methyl(phenyl)amino]quinolinium] [Srivani 2009]; 0.0575 mM for 1,1'-(ethane-1,2-diyldibenzene-4,1-diyl)bis[7-amino-4-[(4-chlorophenyl)(methyl)amino]-8-methylquinolinium] [Srivani 2009]; 0.0633 mM for 1,1'-biphenyl-4,4'-diylbis(4-amino-7-chloroquinolinium) [Srivani 2009]; 0.08 mM for 1,1'-(ethane-1,2-diyldibenzene-4,1-diyl)bis(4-aminoquinolinium) [Srivani 2009]; 0.0811 mM for 1,1'-biphenyl-4,4'-diylbis(4-aminoquinolinium) [Srivani 2009]; 0.0961 mM for 1,1'-biphenyl-4,4'-diylbis[7-amino-8-methyl-4-[methyl(phenyl)amino]quinolinium] [Srivani 2009]
IC50 in Homo sapiens: 0.133 mM for 1,1'-(ethane-1,2-diyldibenzene-4,1-diyl)bis[7-amino-8-methyl-4-[methyl(phenyl)amino]quinolinium] [Srivani 2009]; 0.147 mM for 1,1'-biphenyl-3,3'-diylbis[7-amino-4-[(4-chlorophenyl)(methyl)amino]-8-methylquinolinium] [Srivani 2009]; 0.005 mM for choline kinase inhibitor Mn58b [Gallego-Ortega 2009]; 0.1075 mM for choline kinase inhibitor Mn58b [Gallego-Ortega 2009]; 0.00047 mM for V-11-023907 (in 100 mM Tris-HCl pH 7.5, 100 mM KCl, 10 mM MgCl2, at 25°C) [Hudson 2013]; 0.00621 mM for 1-(4-[4-[(6-amino-3H-purin-3-yl)methyl]phenyl]benzyl)-4-(dimethylamino)pyridinium bromide (in 100 mM Tris (pH 8.5), 10 mM MgCl2, at 37°C) [Rubio-Ruiz 2012]; 0.0107 mM for 1-[4-(4-[4-[(6-amino-9H-purin-9-yl)methyl]phenyl]butyl)benzyl]-4-(dimethylamino)pyridinium bromide (in 100 mM Tris (pH 8.5), 10 mM MgCl2, at 37°C) [Rubio-Ruiz 2012]; 0.0389 mM for 1-[4-(4-[4-[(6-amino-3H-purin-3-yl)methyl]phenyl]butyl)benzyl]-4-(dimethylamino)pyridinium bromide (in 100 mM Tris (pH 8.5), 10 mM MgCl2, at 37°C) [Rubio-Ruiz 2012]; 0.0006 mM for 4-(4-chloro-N-methylanilino)-1-[4-[(4-pyrrolidinopyridinium-1-yl)methyl]benzyl]pyridinium dibromide (at pH 8.5 and 37°C) [Rubio-Ruiz 2014]; 0.0007 mM for 4-(4-chloro-N-methylanilino)-1-(4-[4-[(4-dimethylaminopyridinium-1-yl)methyl]phenethyl]benzyl)pyridinium dibromide (at pH 8.5 and 37°C) [Rubio-Ruiz 2014]; 0.0008 mM for 4-(dimethylamino)-1-(4-[4-[(4-pyrrolidinopyridinium-1-yl)-methyl]phenyl]benzyl)pyridinium dibromide (at pH 8.5 and 37°C) [Rubio-Ruiz 2014]; 0.0009 mM for 4-(dimethylamino)-1-[4-(4-[4-[(4-pyrrolidinopyridinium-1-yl)-methyl]phenyl]butyl)benzyl]pyridinium dibromide (at pH 8.5 and 37°C) [Rubio-Ruiz 2014]; 0.0009 mM for 4-(4-chloro-N-methylanilino)-1-[4-[(4-dimethylaminopyridinium-1-yl)methyl]benzyl]pyridinium dibromide (at pH 8.5 and 37°C) [Rubio-Ruiz 2014]; 0.0012 mM for 4-(dimethylamino)-1-(4-[4-[(4-pyrrolidinopyridinium-1-yl)-methyl]phenethyl]benzyl)pyridinium dibromide (at pH 8.5 and 37°C) [Rubio-Ruiz 2014]; 0.0012 mM for 4-(4-chloro-N-methylanilino)-1-[4-(4-[4-[(4-dimethylaminopyridinium-1-yl)methyl]phenyl]butyl)benzyl]pyridinium dibromide (at pH 8.5 and 37°C) [Rubio-Ruiz 2014]; 0.0015 mM for 4-(4-chloro-N-methylanilino)-1-[4-(4-[4-[(4-pyrrolidinopyridinium-1-yl)methyl]phenyl]butyl)benzyl]pyridinium dibromide (at pH 8.5 and 37°C) [Rubio-Ruiz 2014]; 0.0015 mM for 4-(4-chloro-N-methylanilino)-1-(4-[4-[(4-dimethylaminopyridinium-1-yl)methyl]phenyl]benzyl)pyridinium dibromide (at pH 8.5 and 37°C) [Rubio-Ruiz 2014]

References:
[Janardhan 2006] Janardhan, S.; Srivani, P.; Sastry, G.N. Choline kinase: an important target for cancer (2006), Curr. Med. Chem., 13, 1169-1186.
[Campos 2006] Campos, J.M.; Sanchez-Martin, R.M.; Conejo-Garcia, A.; Entrena, A.; Gallo, M.A.; Espinosa, A. (Q)SAR studies to design new human choline kinase inhibitors as antiproliferative drugs (2006), Curr. Med. Chem., 13, 1231-1248.
[Conejo-Garcia 2005] Conejo-Garcia, A.; Entrena, A.; Campos, J.M.; Sanchez-Martin, R.M.; Gallo, M.A.; Espinosa, A. Towards a model for the inhibition of choline kinase by a new type of inhibitor (2005), Eur. J. Med. Chem., 40, 315-319.
[Rodriguez-Gonzalez 2005] Rodriguez-Gonzalez, A.; Ramirez de Molina, A.; Banez-Coronel, M.; Megias, D.; Lacal, J.C. Inhibition of choline kinase renders a highly selective cytotoxic effect in tumour cells through a mitochondrial independent mechanism (2005), Int. J. Oncol., 26, 999-1008.
[Ramirez de Molina 2007] Ramirez de Molina, A.; Sarmentero-Estrada, J.; Belda-Iniesta, C.; Taron, M.; Ramirez de Molina, V.; Cejas, P.; Skrzypski, M.; Gallego-Ortega, D.; de Castro, J.; Casado, E.; Garcia-Cabezas, M.A.; Sanchez, J.J.; Nistal, M.; Rosell, R.; Gonzalez-Baron, M.; Lacal, J.C. Expression of choline kinase alpha to predict outcome in patients with early-stage non-small-cell lung cancer: a retrospective study (2007), Lancet Oncol., 8, 889-897.
[Srivani 2009] Srivani, P.; Sastry, G.N. Potential choline kinase inhibitors: a molecular modeling study of bis-quinolinium compounds (2009), J. Mol. Graph. Model., 27, 676-688.
[Gallego-Ortega 2009] Gallego-Ortega, D.; Ramirez de Molina, A.; Ramos, M.A.; Valdes-Mora, F.; Barderas, M.G.; Sarmentero-Estrada, J.; Lacal, J.C. Differential role of human choline kinase alpha and beta enzymes in lipid metabolism: implications in cancer onset and treatment (2009), PLoS ONE, 4, e7819.
[Hudson 2013] Hudson, C.S.; Knegtel, R.M.; Brown, K.; Charlton, P.A.; Pollard, J.R. Kinetic and mechanistic characterisation of choline kinase-alpha (2013), Biochim. Biophys. Acta, 1834, 1107-1116.
[Rubio-Ruiz 2012] Rubio-Ruiz, B.; Conejo-Garcia, A.; Rios-Marco, P.; Carrasco-Jimenez, M.P.; Segovia, J.; Marco, C.; Gallo, M.A.; Espinosa, A.; Entrena, A. Design, synthesis, theoretical calculations and biological evaluation of new non-symmetrical choline kinase inhibitors (2012), Eur. J. Med. Chem., 50, 154-162.
[Hong 2010] Hong, B.S.; Allali-Hassani, A.; Tempel, W.; Finerty, P.J.; Mackenzie, F.; Dimov, S.; Vedadi, M.; Park, H.W. Crystal structures of human choline kinase isoforms in complex with hemicholinium-3: single amino acid near the active site influences inhibitor sensitivity (2010), J. Biol. Chem., 285, 16330-16340.
[Rubio-Ruiz 2014] Rubio-Ruiz, B.; Figuerola-Conchas, A.; Ramos-Torrecillas, J.; Capitan-Canadas, F.; Rios-Marco, P.; Carrasco, M.P.; Gallo, M.A.; Espinosa, A.; Marco, C.; Ruiz, C.; Entrena, A.; Hurtado-Guerrero, R.; Conejo-Garcia, A. Discovery of a new binding site on human choline kinase alpha1: design, synthesis, crystallographic studies, and biological evaluation of asymmetrical bispyridinium derivatives (2014), J. Med. Chem., 57, 507-515.
[Zech 2016a] Zech, S.G.; Kohlmann, A.; Zhou, T.; Li, F.; Squillace, R.M.; Parillon, L.E.; Greenfield, M.T.; Miller, D.P.; Qi, J.; Thomas, R.M.; Wang, Y.; Xu, Y.; Miret, J.J.; Shakespeare, W.C.; Zhu, X.; Dalgarno, D.C. Novel small molecule inhibitors of choline kinase identified by fragment-based drug discovery (2016), J. Med. Chem., 59, 671-686.
[Schiaffino-Ortega 2016] Schiaffino-Ortega, S.; Baglioni, E.; Mariotto, E.; Bortolozzi, R.; Serran-Aguilera, L.; Rios-Marco, P.; Carrasco-Jimenez, M.P.; Gallo, M.A.; Hurtado-Guerrero, R.; Marco, C.; Basso, G.; Viola, G.; Entrena, A.; Lopez-Cara, L.C. Design, synthesis, crystallization and biological evaluation of new symmetrical biscationic compounds as selective inhibitors of human choline kinase alpha1 (ChoKalpha1) (2016), Sci. Rep., 6, 23793.
[Kall 2018] Kall, S.L.; Delikatny, E.J.; Lavie, A. Identification of a unique inhibitor-binding site on choline kinase alpha (2018), Biochemistry, 57, 1316-1325 .
[Zech 2016b] Zech, S.; Kohlmann, A.; Zhou, T.; Li, F.; Squillace, R.; Parillon, L.; Greenfield, M.; Miller, D.; Qi, J.; Thomas, R.; Wang, Y.; Xu, Y.; Miret, J.; Shakespeare, W.; Zhu, X.; Dalgarno, D. Novel small molecule inhibitors of choline kinase identified by fragment-based drug discovery (2016), J. Med. Chem., 59, 671-686 .
[Rubio-Ruiz 2017] Rubio-Ruiz, B.; Rixados-Marco, P.; Carrasco-Jimenez, M.; Espinosa, A.; Hurtado-Guerrero, R.; Marco, C.; Conejo-Garcixada, A.; Entrena, A. Choline kinase inhibition and docking studies of a series of 6-(benzylthio)-9H-purin-9-yl-pyridinium derivatives (2017), Med. Chem. Res., 26, 2809-2815 .
[Kall 2019] Kall, S.L.; Whitlatch, K.; Smithgall, T.E.; Lavie, A. Molecular basis for the interaction between human choline kinase alpha and the SH3 domain of the c-Src tyrosine kinase (2019), Sci. Rep., 9, 17121 .